glutathione-mediated detoxification I (MetaCyc pathway; reactions matched in BKMS-react)

- cysteine-S-conjugate N-acetyltransferase (EC 2.3.1.80) [Homo sapiens NAT8; Mus musculus Nat8; Bacillus subtilis subsp. subtilis str. 168 snaA]: acetyl-CoA + an L-cysteine-S-conjugate = CoA + an N-acetyl-L-cysteine-S-conjugate
   note: natural substrates
   ids: KEGG R04950; MetaCyc 2.3.1.80-RXN; SABIO-RK 3950; BRENDA BR44083
- cysteine-S-conjugate beta-lyase (EC 4.4.1.13) [Homo sapiens KYAT1, KYAT3; Mus musculus Kyat1, Kyat3; Saccharomyces cerevisiae S288C IRC7, STR3; Escherichia coli K-12 malY, metC; Arabidopsis thaliana At3g57050; Bacillus subtilis subsp. subtilis str. 168 patB, metC]; no enzyme assigned: an L-cysteine-S-conjugate = a thiol + 2-aminoprop-2-enoate
   note: natural substrates
   ids: MetaCyc RXN-15582; BRENDA BR51159
- ABC-type Cd2+ transporter (EC 7.2.2.2) [Saccharomyces cerevisiae S288C YCF1, YOR1]; ABC-type glutathione-S-conjugate transporter (EC 7.6.2.3) [Homo sapiens ABCC1, ABCC2, ABCC3, ABCC4, ABCC6, ABCC10, ABCC11, RALBP1; Mus musculus Abcc1, Abcc2, Abcc3, Abcc4, Abcc6, Abcc10, Ralbp1; Saccharomyces cerevisiae S288C YCF1, YOR1]: ATP + H2O + glutathione-S-conjugate[side 1] = ADP + phosphate + glutathione-S-conjugate[side 2]
   note: natural substrates
   ids: MetaCyc TRANS-RXN-358; BRENDA BR52462
- gamma-glutamyltransferase (EC 2.3.2.2) [Homo sapiens GGT1, GGT3P, GGT5, GGT6, GGT7; Mus musculus Ggt1, Ggt5, Ggt6, Ggt7; Saccharomyces cerevisiae S288C ECM38; Escherichia coli K-12 ggt; Arabidopsis thaliana GGT1, GGT2, GGT3; Bacillus subtilis subsp. subtilis str. 168 ggt, ywrD]; glutathione gamma-glutamate hydrolase (EC 3.4.19.13) [Homo sapiens GGT1, GGT3P, GGT5, GGT6, GGT7; Mus musculus Ggt1, Ggt5, Ggt6, Ggt7; Saccharomyces cerevisiae S288C ECM38; Escherichia coli K-12 ggt; Arabidopsis thaliana GGT1, GGT2, GGT3; Bacillus subtilis subsp. subtilis str. 168 ggt, ywrD]: a glutathione-S-conjugate + H2O = an (L-cysteinylglycine)-S-conjugate + L-glutamate
   note: natural substrates
   ids: KEGG R03916; MetaCyc RXN-6641; BRENDA BR52698
- glutathione transferase (EC 2.5.1.18) [Homo sapiens GSTT2, GSTA1, GSTA2, GSTA3, GSTA4, GSTA5, GSTK1, GSTM1, GSTM2, GSTM3, GSTM4, GSTM5; Mus musculus Gsta1, Gsta2, Gsta3, Gsta4, Gstk1, Gstm1, Gstm2, Gstm3, Gstm4, Gstm5, Gstm6, Gstm7; Saccharomyces cerevisiae S288C GRX1, GRX2, GTT1, GTT2, GTO1, ECM4, GTO3; Escherichia coli K-12 gstA, gstB, yfcF; Arabidopsis thaliana DHAR1, DHAR2, DHAR3, DHAR4, P42769, GSTF2, GSTF3, GSTF4, GSTF5, GSTF6, GSTF7, GSTF8]: glutathione + RX = glutathione-S-conjugate + HX
   note: natural substrates
   ids: MetaCyc GSHTRAN-RXN
- cysteinylglycine-S-conjugate dipeptidase (EC 3.4.13.23) [Homo sapiens LAP3; Mus musculus Lap3]: (L-cysteinylglycine)-S-conjugate + H2O = L-cysteine-S-conjugate + glycine
   note: natural substrates
   ids: MetaCyc RXN-6642
-  (EC SPONTANEOUS); tryptophanase (EC 4.1.99.1) [Escherichia coli K-12 tnaA]; tyrosine phenol-lyase (EC 4.1.99.2); L-serine ammonia-lyase (EC 4.3.1.17) [Homo sapiens SDS, SDSL, SRR; Mus musculus Sds, Sdsl, Srr; Saccharomyces cerevisiae S288C CHA1, SDL1, YIL168W; Escherichia coli K-12 sdaA, sdaB, tdcB, tdcG; Arabidopsis thaliana SR; Bacillus subtilis subsp. subtilis str. 168 sdaAA, sdaAB]; cysteine-S-conjugate beta-lyase (EC 4.4.1.13) [Homo sapiens KYAT1, KYAT3; Mus musculus Kyat1, Kyat3; Saccharomyces cerevisiae S288C IRC7, STR3; Escherichia coli K-12 malY, metC; Arabidopsis thaliana At3g57050; Bacillus subtilis subsp. subtilis str. 168 patB, metC]; L-cysteate sulfo-lyase (EC 4.4.1.25); L-cysteine desulfidase (EC 4.4.1.28) [Escherichia coli K-12 metC; Arabidopsis thaliana LCD]; L-cystine beta-lyase (EC 4.4.1.35) [Arabidopsis thaliana CORI3]: 2-aminoprop-2-enoate = 2-iminopropanoate
   note: natural substrates
   ids: MetaCyc RXN-15124; BRENDA BR50834
- 2-iminobutanoate/2-iminopropanoate deaminase (EC 3.5.99.10) [Homo sapiens RIDA; Mus musculus Rida; Escherichia coli K-12 ridA; Arabidopsis thaliana RIDA; Bacillus subtilis subsp. subtilis str. 168 ridA]; tryptophanase (EC 4.1.99.1) [Escherichia coli K-12 tnaA]; tyrosine phenol-lyase (EC 4.1.99.2); L-serine ammonia-lyase (EC 4.3.1.17) [Homo sapiens SDS, SDSL, SRR; Mus musculus Sds, Sdsl, Srr; Saccharomyces cerevisiae S288C CHA1, SDL1, YIL168W; Escherichia coli K-12 sdaA, sdaB, tdcB, tdcG; Arabidopsis thaliana SR; Bacillus subtilis subsp. subtilis str. 168 sdaAA, sdaAB]; cysteine-S-conjugate beta-lyase (EC 4.4.1.13) [Homo sapiens KYAT1, KYAT3; Mus musculus Kyat1, Kyat3; Saccharomyces cerevisiae S288C IRC7, STR3; Escherichia coli K-12 malY, metC; Arabidopsis thaliana At3g57050; Bacillus subtilis subsp. subtilis str. 168 patB, metC]; L-cysteate sulfo-lyase (EC 4.4.1.25); L-cysteine desulfidase (EC 4.4.1.28) [Escherichia coli K-12 metC; Arabidopsis thaliana LCD]; L-cystine beta-lyase (EC 4.4.1.35) [Arabidopsis thaliana CORI3]: 2-iminopropanoate + H2O = pyruvate + NH3
   note: natural substrates
   ids: MetaCyc RXN-15127; BRENDA BR50835
Gene names in square brackets are Swiss-Prot proteins with that EC number.